1-octadecanoyl-2-(5Z,8Z,11Z,14Z-eicosatetraenoyl)-sn-glycero-3-phosphate (cpd40804) in ModelSEED biochemistry

formula C41H71O8P, charge -2; SMILES CCCCC/C=C\C/C=C\C/C=C\C/C=C\CCCC(=O)O[C@H](COC(=O)CCCCCCCCCCCCCCCCC)COP(=O)([O-])[O-]; InChIKey AXJKOPKPNZMCIN-GSEBOFAUSA-L

Synonyms: (2R)-2-[(5Z,8Z,11Z,14Z)-icosa-5,8,11,14-tetraenoyloxy]-3-(octadecanoyloxy)propyl phosphate; (2R)-2-[(5Z,8Z,11Z,14Z)-icosa-5,8,11,14-tetraenoyloxy]-3-(stearoyloxy)propyl phosphate; 1-octadecanoyl-2-(5Z,8Z,11Z,14Z)-eicosatetraenoyl-sn-glycero-3-phosphate(2-); 1-octadecanoyl-2-(5Z,8Z,11Z,14Z)-icosatetraenoyl-sn-glycero-3-phosphate(2-); 1-stearoyl-2-arachidonoyl-sn-glycerol 3-phosphate; PA 18:0/20:4(omega-6)(2-)

MetaCyc CPD-22230; ChEBI 77091

Formed in:
- ATP + 1-octadecanoyl-2-(5Z,8Z,11Z,14Z-eicosatetraenoyl)-sn-glycerol <=> ADP + H+ + 1-octadecanoyl-2-(5Z,8Z,11Z,14Z-eicosatetraenoyl)-sn-glycero-3-phosphate (rxn51147)
- Arachidonyl-CoA + 1-octadecanoyl-sn-glycerol 3-phosphate <=> CoA + 1-octadecanoyl-2-(5Z,8Z,11Z,14Z-eicosatetraenoyl)-sn-glycero-3-phosphate (rxn51565)
Consumed in:
- H2O + 1-octadecanoyl-2-(5Z,8Z,11Z,14Z-eicosatetraenoyl)-sn-glycero-3-phosphate => H+ + Arachidonate + 1-octadecanoyl-sn-glycerol 3-phosphate (rxn51177)
- H2O + 1-octadecanoyl-2-(5Z,8Z,11Z,14Z-eicosatetraenoyl)-sn-glycero-3-phosphate => Phosphate + 1-octadecanoyl-2-(5Z,8Z,11Z,14Z-eicosatetraenoyl)-sn-glycerol (rxn51698)
- CTP + H+ + 1-octadecanoyl-2-(5Z,8Z,11Z,14Z-eicosatetraenoyl)-sn-glycero-3-phosphate <=> PPi + 1-octadecanoyl-2-(5Z,8Z,11Z,14Z-eicosatetraenoyl)-sn-glycero-3-cytidine-5'-diphosphate (rxn52130)
- H2O + 1-octadecanoyl-2-(5Z,8Z,11Z,14Z-eicosatetraenoyl)-sn-glycero-3-phosphate => H+ + ocdca + 2-(5Z,8Z,11Z,14Z-eicosatetraenoyl)-sn-glycero-3-phosphate (rxn60006)